Pathway figure: The aspartate biosynthetic pathway in microorganisms
Paper: The Catalytic Machinery of a Key Enzyme in Amino Acid Biosynthesis. Ronald E. Viola, et al. J Amino Acids. 2011;2011:352538. PMC3276109, F1

Caption: The aspartate biosynthetic pathway in microorganisms. The end product amino acids produced by this pathway are shown in green. Pathway-specific metabolites (shown in red) play crucial roles in microbial life cycle functions (shown in blue).
